iECBD_1354: Transport Outer Membrane Porin
Organism: Escherichia coli 'BL21-Gold(DE3)pLysS AG'
18 reactions and 4 genes.

1. Citrate transport via diffusion extracellular to periplasm (ICITtex)
   Isocitrate [extracellular space] <-> Isocitrate [periplasm]
   Genes: ECBD_3378 or ECBD_2247 or ompC
   MetaNetX MNXR100788

2. L cystine transport via diffusion extracellular to periplasm (CYSItex)
   L Cystine [extracellular space] <-> L Cystine [periplasm]
   Genes: ECBD_3378 or ECBD_2247 or ompC
   MetaNetX MNXR97004

3. 3 Phospho D glycerate transport via diffusion extracellular to periplasm (3PGtex)
   3-Phospho-D-glycerate [extracellular space] <-> 3-Phospho-D-glycerate [periplasm]
   Genes: ECBD_3378 or ECBD_2247 or ompC
   MetaNetX MNXR94974

4. Oxaloacetate transport via diffusion extracellular to periplasm (OAAtex), EC 5.3.2.2
   Oxaloacetate [extracellular space] <-> Oxaloacetate [periplasm]
   Genes: ECBD_2247 or ECBD_3378 or ompC
   MetaNetX MNXR102100

5. Tetrathionate transport via diffusion extracellular to periplasm (TETtex)
   Tetrathionate [extracellular space] <-> Tetrathionate [periplasm]
   Genes: ECBD_3378 or ECBD_2247 or ompC
   MetaNetX MNXR104796

6. Salmochelin SX via diffusion extracellular to periplasm (SALCHSXtex)
   Salmochelin-SX [extracellular space] <-> Salmochelin-SX [periplasm]
   Genes: ECBD_3378 or ECBD_2247 or ompC
   MetaNetX MNXR104262

7. Deoxyribose transport via diffusion extracellular to periplasm (DRIBtex)
   Deoxyribose [extracellular space] <-> Deoxyribose [periplasm]
   Genes: ECBD_3378 or ECBD_2247 or ompC
   MetaNetX MNXR97783

8. Cisaconitat transport via diffusion extracellular to periplasm (ACONCtex)
   Cis-Aconitate [extracellular space] <-> Cis-Aconitate [periplasm]
   Genes: ECBD_3378 or ECBD_2247 or ompC
   MetaNetX MNXR95381

9. Aminoimidazole riboside transport via diffusion extracellular to periplasm (AIRStex)
   Aminoimidazole-riboside [extracellular space] <-> Aminoimidazole-riboside [periplasm]
   Genes: ECBD_3378 or ECBD_2247 or ompC
   MetaNetX MNXR95648

10. 3 hydroxyphenylacetic acid transport via diffusion extracellular to periplasm (3hoxpactex)
   3 Hydroxyphenylacetic acid [extracellular space] <-> 3 Hydroxyphenylacetic acid [periplasm]
   Genes: ECBD_3378 or ECBD_2666 or ECBD_2247 or ompC
   MetaNetX MNXR94986

11. D Galactosamine transport transport via diffusion extracellular to periplasm (GALAMtex)
   D Galactosamine [extracellular space] <-> D Galactosamine [periplasm]
   Genes: ECBD_3378 or ECBD_2666 or ECBD_2247 or ompC
   MetaNetX MNXR99933

12. AEP transport via diffusion extracellular to periplasm (AEPtex)
   2-Aminoethylphosphonate [extracellular space] <-> 2-Aminoethylphosphonate [periplasm]
   Genes: ECBD_3378 or ECBD_2247 or ompC
   MetaNetX MNXR95499

13. Salicin transport transport via diffusion extracellular to periplasm (SALCNtex)
   Salicin [extracellular space] <-> Salicin [periplasm]
   Genes: ECBD_3378 or ECBD_2666 or ECBD_2247 or ompC
   MetaNetX MNXR104264

14. D Tagatose transport via diffusion extracellular to periplasm (TAGtex)
   D-Tagatose [extracellular space] <-> D-Tagatose [periplasm]
   Genes: ECBD_3378 or ECBD_2247 or ompC
   MetaNetX MNXR104707

15. D Glycerate 2 phosphate transport via diffusion extracellular to periplasm (2PGtex)
   D-Glycerate 2-phosphate [extracellular space] <-> D-Glycerate 2-phosphate [periplasm]
   Genes: ECBD_3378 or ECBD_2247 or ompC
   MetaNetX MNXR94826

16. Formamide transport via diffusion extracellular to periplasm (FOAMtex)
   Formamide [extracellular space] <-> Formamide [periplasm]
   Genes: ECBD_3378 or ECBD_2247 or ompC
   MetaNetX MNXR99611

17. Cellobiose transport transport via diffusion extracellular to periplasm (CLBtex)
   Cellobiose [extracellular space] <-> Cellobiose [periplasm]
   Genes: ECBD_3378 or ECBD_2666 or ECBD_2247 or ompC
   MetaNetX MNXR96760

18. Raffinose transport transport via diffusion extracellular to periplasm (RAFFtex)
   Raffinose [extracellular space] <-> Raffinose [periplasm]
   Genes: ECBD_3378 or ECBD_2666 or ECBD_2247 or ompC
   MetaNetX MNXR103418

Genes: ECBD_3378, ECBD_2247, ompC, ECBD_2666